SR 95191
organism not stated, Comparative Toxicogenomics Database, MeSH C051273

Interactions in context:
- SR 95191 binds to and results in decreased activity of MAOA protein (PMID 3100770)
